probable major facilitator superfamily (MFS) transporter probable MFS transporter (PA5548)

Organism: Pseudomonas aeruginosa PAO1
Location: Cytoplasmic Membrane
General function: transmembrane transport
Specific function: transporter activity

Gene Ontology:
Component: plasma membrane; integral component of membrane
Function: transporter activity
Process: transmembrane transport